Hereditary folate malabsorption
KEGG disease H01252
Category: Inherited metabolic disorder

Hereditary folate malabsorption (HFM) is a rare autosomal recessive disorder caused by impaired intestinal folate absorption. HFM is characterized by anemia, hypoimmunoglobulinemia, and recurrent infections. When diagnosed early, the signs and symptoms can be obviated by high oral doses of folates. Recently, several mutations were identified in the proton-coupled folate transporter (PCFT/SLC46A1) gene from patients with HFM.

Genes:
* SLC46A1 (solute carrier family 46 member 1)

Pathways:
* Vitamin digestion and absorption (hsa04977)
* Mineral absorption (hsa04978)

Classification:
* Human diseases in ICD-11 classification > 05 Endocrine, nutritional or metabolic diseases > Metabolic disorders > Disorders of metabolite absorption or transport > 5C63  Disorders of vitamin or non-protein cofactor absorption or transport

Cross-references:
* ICD-11: 5C63.1
* OMIM: 229050

References:
* Qiu A et al. Identification of an intestinal folate transporter and the molecular basis for hereditary folate malabsorption. Cell 127:917-28 (2006) doi:10.1016/j.cell.2006.09.041
* Lasry I et al. A novel loss-of-function mutation in the proton-coupled folate transporter from a patient with hereditary folate malabsorption reveals that Arg 113 is crucial for function. Blood 112:2055-61 (2008) doi:10.1182/blood-2008-04-150276
* Lasry I et al. Hereditary folate malabsorption: a positively charged amino acid at position 113 of the proton-coupled folate transporter (PCFT/SLC46A1) is required for folic acid binding. Biochem Biophys Res Commun 386:426-31 (2009) doi:10.1016/j.bbrc.2009.06.007
